Kyat3 (MGI:MGI:2677849)
Organism: Mus musculus
Type: Gene Ontology causal activity model

Other statements:
- Kyat3 (located in mitochondrion) [PMID 18614015]